RHEA:36651: 8-demethylnovobiocic acid C(8)-methyltransferase

Enzyme classification: EC 2.1.1.284, 8-demethylnovobiocic acid C(8)-methyltransferase
Equation: 8-desmethylnovobiocic acid + S-adenosyl-L-methionine = novobiocic acid + S-adenosyl-L-homocysteine + H(+)
Participants:
- 8-desmethylnovobiocic acid [8-desmethylnovobiocic acid(1−)]: CHEBI:73954; formula C21H18NO6, charge -1; SMILES CC(C)=CCc1cc(C(=O)Nc2c([O-])c3ccc(O)cc3oc2=O)ccc1O
- S-adenosyl-L-methionine [S-adenosyl-L-methionine zwitterion]: CHEBI:59789; formula C15H23N6O5S, charge 1; SMILES C[S+](CC[C@H]([NH3+])C(=O)[O-])C[C@H]1O[C@@H](n2cnc3c(N)ncnc32)[C@H](O)[C@@H]1O
- novobiocic acid [novobiocic acid(1−)]: CHEBI:73953; formula C22H20NO6, charge -1; SMILES CC(C)=CCc1cc(C(=O)Nc2c([O-])c3ccc(O)c(C)c3oc2=O)ccc1O
- S-adenosyl-L-homocysteine [S-adenosyl-L-homocysteine zwitterion]: CHEBI:57856; formula C14H20N6O5S, charge 0; SMILES Nc1ncnc2c1ncn2[C@@H]1O[C@H](CSCC[C@H]([NH3+])C(=O)[O-])[C@@H](O)[C@H]1O
- H(+) [hydron]: CHEBI:15378; formula H, charge 1; SMILES [H+]
Reaction SMILES (left to right): CC(C)=CCC1=C(O)C=CC(C(=O)NC2=C([O-])C3=C(C=C(O)C=C3)OC2=O)=C1.C[S+](CC[C@H]([NH3+])C(=O)[O-])C[C@H]1O[C@@H](N2C=NC3=C2N=CN=C3N)[C@H](O)[C@@H]1O>>CC(C)=CCC1=C(O)C=CC(C(=O)NC2=C([O-])C3=C(OC2=O)C(C)=C(O)C=C3)=C1.NC1=NC=NC2=C1N=CN2[C@@H]1O[C@H](CSCC[C@H]([NH3+])C(=O)[O-])[C@@H](O)[C@H]1O.[H+]
Status: approved, chemically balanced.
Gene Ontology function: GO:0102526 8-demethylnovobiocic acid C8-methyltransferase activity
Cross-references: MetaCyc RXN-14543; KEGG R10454

Enzymes curated in Swiss-Prot (1 proteins, 1 organisms):
- Streptomyces niveus (Streptomyces spheroides): novO, 8-demethylnovobiocic acid C(8)-methyltransferase (Q9L9F3; experimental; PMID:16274243)

Literature: PMID:16274243
